Reaction: n-Valeraldoxime <-> H2O + n-Valeronitrile (SABIO-RK)
MetaNetX Reaction: MNXR133008

Rhodococcus globerulus: Ammonia-lyases (EC 4.3.1), oxd (Q76EV4). Source: A gene cluster responsible for alkylaldoxime metabolism coexisting with nitrile hydratase and amidase in Rhodococcus globerulus A-4 (PMID 14556637).
  n-Valeraldoxime => H2O + n-Valeronitrile; recombinant; pH 7, 30 °C; Vmax/Km(n-Valeraldoxime) 0.02417 katal M^-1 g^-1, concentration(n-Valeraldoxime) 0.005 M, Vmax 2.733e-05 katal g^-1, Km(n-Valeraldoxime) 0.00113 M